MNXR163558: all-trans-retinol,reduced adrenodoxin:oxygen 3,4-oxidoreductase

Reaction: 2 an oxidized adrenodoxin (MNXM1195) + all-trans-3,4-didehydroretinol (MNXM731526) + 2 H2O (WATER) = all-trans-retinol (MNXM1363773) + 2 H(+) (MNXM1) + O2 (MNXM735438) + 2 a reduced  adrenodoxin (MNXM804)
Mass and charge balanced.
Compounds:
- an oxidized adrenodoxin (MNXM1195; metacycM:Oxidized-adrenal-ferredoxins), Fe2S2*8, charge 2, SMILES [*][*][Fe+3]1([*][*])[S-2][Fe+3]([*][*])([*][*])[S-2]1
- all-trans-3,4-didehydroretinol (MNXM731526; chebi:132246), C20H28O, charge 0, SMILES CC1=C(/C=C/C(C)=C/C=C/C(C)=C/CO)C(C)(C)CC=C1
- H2O (WATER; mnx:WATER), H2O, charge 0, SMILES [H]O[H]
- all-trans-retinol (MNXM1363773; chebi:17336), C20H30O, charge 0, SMILES CC1=C(/C=C/C(C)=C/C=C/C(C)=C/CO)C(C)(C)CCC1
- H(+) (MNXM1; mnx:PROTON), H, charge 1, SMILES [H+]
- O2 (MNXM735438; chebi:15379), O2, charge 0, SMILES O=O
- a reduced  adrenodoxin (MNXM804; metacycM:Reduced-adrenal-ferredoxins), Fe2S2*8, charge 1, SMILES [*][*][Fe+2]1([*][*])[S-2][Fe+3]([*][*])([*][*])[S-2]1
EC numbers: 1.14.19.53 (all-trans-retinol 3,4-desaturase)

The same reaction in each source database:
- KEGG R11952 (all-trans-retinol,reduced adrenodoxin:oxygen 3,4-oxidoreductase): Retinol + 2 Reduced adrenal ferredoxin + 2 H+ + Oxygen <=> all-trans-3,4-Didehydroretinol + 2 Oxidized adrenal ferredoxin + 2 H2O
- MetaCyc RXN-18778: all-trans-retinol + dioxygen + 2 a reduced  adrenodoxin + 2 H+ => all-trans-3,4-didehydroretinol + 2 H2O + 2 an oxidized adrenodoxin
- ModelSEED rxn40859: O2 + 2 H+ + Retinol + 2 Reduced-adrenal-ferredoxins = 2 H2O + 2 Oxidized-adrenal-ferredoxins + all-trans-3,4-didehydroretinol
